Target: APPL1+CASP9
Organism: Homo sapiens
Identifier: complex of P55211_Q9UKG1

Regulation collected from pathway and interaction resources:
1. Signalling regulators without a cited paper, each activates APPL1+CASP9: DCC [KEGG-MEDICUS]

Intercellular roles and location: intracellular